Pathway: L-proline degradation into L-glutamate
Organism: Bacillus anthracis (strain CDC 684 / NRRL 3495)

Class: Amino-acid degradation

Sub-pathway: L-glutamate from L-proline
Step 2 of 2: 1-pyrroline-5-carboxylate dehydrogenase, gene rocA (BAMEG_0366), UniProt C3L546, EC 1.2.1.88
  L-glutamate 5-semialdehyde + NAD(+) + H2O = L-glutamate + NADH + 2 H(+) [RHEA:30235]
  Evidence for the pathway: by sequence model
